Cellular response to glucose stimulus enabled by abcc8 Drer
GO-CAM causal activity model. Organism: Danio rerio.
Gene products: abcc8

Activities:
1. activity of abcc8 [mutant phenotype: PMID 36458573]
   is causally upstream of or within cellular response to glucose stimulus [mutant phenotype: PMID 36458573]